C20819 (cpd31376) in ModelSEED biochemistry

formula C11H18N2O3S, charge 0, mass 258.1038; SMILES CCC1C(=O)N2C1CC(SCC[NH3+])C2C(=O)[O-]; InChIKey OJZAYZYCCIMRRC-UHFFFAOYSA-N

Synonyms: Carbapenem biosynthesis intermediate 5

KEGG C20819

Formed in:
- S-Adenosyl-L-methionine + C20818 <=> S-Adenosyl-homocysteine + H+ + C20819 (rxn40469)
Consumed in:
- C20819 => 2,3-Dihydrothienamycin (rxn40470)
- C20819 => 2 H+ + NS-5 (rxn40474)
- C20819 => 2 H+ + C20823 (rxn40485)